GUSBP4 (Homo sapiens): relations recorded in Comparative Toxicogenomics Database
Gene-to-gene relations here were derived automatically, often by joining two papers through a shared chemical. They need not mean that one gene acts on the other.

GUSBP4 has its expression controlled by INS [PMID 28628672]; NOG [PMID 27188386].
GUSBP4 is affected by 3-isobutyl-1-methyl-7H-xanthine [PMID 28628672]; 4,4'-sulfonyldiphenol [PMID 28628672]; Resveratrol [PMID 23557933]; benzo[a]pyrene [PMID 27901495, 30157460]; benzo[e]pyrene [PMID 30157460]; bisphenol A [PMID 28628672]; bisphenol F [PMID 28628672]; dexamethasone [PMID 28628672]; dorsomorphin [PMID 27188386]; folic acid [PMID 21867686]; indometacin [PMID 28628672]; mercury dichloride [PMID 27188386]; methapyrilene [PMID 30157460]; p-chloromercuribenzoic acid [PMID 26272509, 27188386]; sunitinib [PMID 31533062]; trichostatin A [PMID 26272509, 27188386]; valproic acid [PMID 23179753, 24383497, 25192806, 26272509, 27188386, 29154799]; vorinostat [PMID 27188386].